Scgb2b27 (MGI:MGI:87863)
GO-CAM causal activity model. Organism: Mus musculus.

Annotated activities:
- Scgb2b27 has no recorded biological process [GO_REF:0000015]
- Scgb2b27 has no recorded molecular function [GO_REF:0000015]
Other statements:
- Scgb2b27 (located in extracellular region) [PMID 9099004]